MNXR161273: Phospholipid: diacylglycerol acyltransferase (16:1(9Z)/20:5(5Z,8Z,11Z,14Z,17Z)/20:5(5Z,8Z,11Z,14Z,17Z))

Reaction: 1,2-Diacyl-sn-glycerol(16:1(9Z)/20:5(5Z,8Z,11Z,14Z,17Z)) (MNXM1091529) + Phosphatidylethanolamine(22:6(4Z,7Z,10Z,13Z,16Z,19Z)/20:5(5Z,8Z,11Z,14Z,17Z)) (MNXM1093920) = 1-22:6(4Z,7Z,10Z,13Z,16Z,19Z)-2-lysophosphatidylethanolamine (MNXM1091658) + Triacylglycerol (16:1(9Z)/20:5(5Z,8Z,11Z,14Z,17Z)/20:5(5Z,8Z,11Z,14Z,17Z)) (MNXM1094210)
Not balanced or not checked.
Compounds:
- 1,2-Diacyl-sn-glycerol(16:1(9Z)/20:5(5Z,8Z,11Z,14Z,17Z)) (MNXM1091529; biggM:12dgr1619Z205n3)
- Phosphatidylethanolamine(22:6(4Z,7Z,10Z,13Z,16Z,19Z)/20:5(5Z,8Z,11Z,14Z,17Z)) (MNXM1093920; biggM:pe226n3205n3)
- 1-22:6(4Z,7Z,10Z,13Z,16Z,19Z)-2-lysophosphatidylethanolamine (MNXM1091658; biggM:1agpe226)
- Triacylglycerol (16:1(9Z)/20:5(5Z,8Z,11Z,14Z,17Z)/20:5(5Z,8Z,11Z,14Z,17Z)) (MNXM1094210; biggM:tag1619Z205n3205n3)

The same reaction in each source database:
- BiGG PLDAGAT_HDE_EPA_EPA_PE_15_c (Phospholipid: diacylglycerol acyltransferase (16:1(9Z)/20:5(5Z,8Z,11Z,14Z,17Z)/20:5(5Z,8Z,11Z,14Z,17Z))): 1-22:6(4Z,7Z,10Z,13Z,16Z,19Z)-2-lysophosphatidylethanolamine + Triacylglycerol (16:1(9Z)/20:5(5Z,8Z,11Z,14Z,17Z)/20:5(5Z,8Z,11Z,14Z,17Z)) = 1,2-Diacyl-sn-glycerol(16:1(9Z)/20:5(5Z,8Z,11Z,14Z,17Z)) + Phosphatidylethanolamine(22:6(4Z,7Z,10Z,13Z,16Z,19Z)/20:5(5Z,8Z,11Z,14Z,17Z))
